One subsystem of Published model iCR744, a genome-scale metabolic model of an organism that the file does not name: 7 reactions and 5 genes.
The model file names no subsystems; reactions are grouped by the subsystem or pathway that their identifiers have in BiGG, VMH, KEGG or MetaCyc, so a group may be only a fragment of its pathway.

- ahcys + h2o -> ade + rhcys in the cytoplasm. adenosylhomocysteine nucleosidase (EC 3.2.2.9), no gene assigned.
- rhcys -> dhptd + hcys-L in the cytoplasm. S-ribosylhomocysteine cleavage enzyme (EC 4.4.1.21), no gene assigned.
- 5mthf + hcys-L -> h + met-L + thf in the cytoplasm. methionine synthase (EC 2.1.1.13), encoded by Rfer_0466.
- atp + h2o + met-L -> amet + pi + ppi in the cytoplasm. methionine adenosyltransferase (EC 2.5.1.6), encoded by Rfer_3880.
- cys-L + suchms -> cysth-L + h + succ in the cytoplasm. O-succinylhomoserine lyase (L-cysteine) (EC 2.5.1.48), encoded by Rfer_2682.
- cysth-L + h2o -> 2obut + cys-L + nh4 in the cytoplasm. cystathionine g-lyase (EC 4.4.1.1), encoded by Rfer_3649.
- cysth-L + h2o -> hcys-L + nh4 + pyr in the cytoplasm. cystathionine b-lyase (EC 4.4.1.8), encoded by Rfer_2294.

Genes: Rfer_2682, Rfer_3649, Rfer_2294, Rfer_3880, Rfer_0466

Subsystem: Methionine Metabolism